5-phospho-alpha-D-ribose 1-diphosphate biosynthesis in Desulfomicrobium baculatum (strain DSM 4028 / VKM B-1378 / X) (Desulfovibrio baculatus)

Class: Metabolic intermediate biosynthesis

Sub-pathway: 5-phospho-alpha-D-ribose 1-diphosphate from D-ribose 5-phosphate (route II)
Step 3 of 3: Ribose 1,5-bisphosphate phosphokinase PhnN, gene phnN (Dbac_0820), UniProt C7LNQ3, EC 2.7.4.23
  alpha-D-ribose 1,5-bisphosphate + ATP = 5-phospho-alpha-D-ribose 1-diphosphate + ADP [RHEA:20109]
  Function: Catalyzes the phosphorylation of ribose 1,5-bisphosphate to 5-phospho-D-ribosyl alpha-1-diphosphate (PRPP).
  Evidence for the pathway: by sequence model
